Caption: Platelet activation following exposure to collagen at the injury site and the production of free radicals. Protein tyrosine-phosphatases (PTPs) are the primary targets of ROS which, in turn, drive the upregulation of GPVI signaling. This event results in the overstimulation of platelets, inducing cytosolic calcium mobilization and the release of proaggregating factors from granules. Due to endothelial dysfunction, uncoupled eNOS uncoupling and NOX activation lead to the overproduction of ROS and RNS which are able to interact with platelets through the ADP receptor, triggering the same intracellular signaling pathway. Furthermore, nitrogen peroxide triggers the activation of fibrinogen and the stabilization of the fibrin clot. Thus, endothelial dysfunction and platelet activation in primary hemostasis, both consequences of a pro-oxidant state, converge and amplify each other, causing important prothrombotic effects. AA: Arachidonic Acid; COX-1: Cyclooxygenase-1; GP Ib: glycoprotein Ib; GPVI: glycoprotein VI; eNOS: endothelial Nitric Oxide Synthase; NOX: NADPH oxidase; P2Y: Peptide 2Y; RNS: Reactive Nitrogen Species; ROS: Reactive Oxygen Species; TXA2: Thromboxane A2.
Paper: Oxidative Stress Triggers Defective Autophagy in Endothelial Cells: Role in Atherothrombosis Development. Cristina Carresi, et al. Antioxidants (Basel). 2021 Mar;10(3):387. PMC8001288, F1
Pathway figure: Platelet activation following exposure to collagen at the injury site and the production of free radicals
